NCK1 (NCK adaptor protein 1)
Homo sapiens, PhosphoSitePlus regulatory sites

Protein type: Adaptor/scaffold; Motility/polarity/chemotaxis
UniProt: P16333

Modified sites with a known effect (1):
- K178 ubiquitylation: HVGSLSEkLAAVVNN | function: protein degradation | process: cytoskeletal reorganization | note: induces stress-fibre formation in synaptopodin-depleted podocytes, regulation of RhoA-mediated actin dynamics | PMID 24287595
